PANCREATITIS, CHRONIC, SUSCEPTIBILITY TO
Organism: Homo sapiens
Source: DisGeNet, disease

Members (3):
- CTRC, PRSS1, SPINK1